MNXR158410: Methylsterol Monooxygenase

Reaction: 4'-Hydroxymethyl-4'-Methyl-5'-Cholesta-8,24-Dien-3'-Ol + NADP(+) + H2O = 4,4-dimethyl-5alpha-cholesta-8,24-dien-3beta-ol + O2 + NADPH
Not balanced or not checked.

The same reaction in each source database:
- BiGG HMR_1490 (Methylsterol Monooxygenase): H2O H2O + Nicotinamide adenine dinucleotide phosphate + 4'-Hydroxymethyl-4'-Methyl-5'-Cholesta-8,24-Dien-3'-Ol = H+ + Nicotinamide adenine dinucleotide phosphate - reduced + O2 O2 + 4 4 dimethylzymosterol C29H48O
